Iron-sulfur cluster biosynthesis in Klebsiella pneumoniae subsp. pneumoniae (strain ATCC 700721 / MGH 78578)

Class: Cofactor biosynthesis

Member: Cysteine desulfurase IscS, gene iscS (KPN78578_28110), UniProt A6TCF1, EC 2.8.1.7
  (sulfur carrier)-H + L-cysteine = (sulfur carrier)-SH + L-alanine [RHEA:43892]
  Cofactors: pyridoxal 5'-phosphate
  Location: Cytoplasm
  Evidence for the pathway: by sequence model
Member: Cysteine desulfuration protein SufE, gene sufE (KPN78578_21030), UniProt A6TAE3
  Location: Cytoplasm
  Function: Participates in cysteine desulfuration mediated by SufS. Cysteine desulfuration mobilizes sulfur from L-cysteine to yield L-alanine and constitutes an essential step in sulfur metabolism for biosynthesis of a variety of sulfur-containing biomolecules. Functions as a sulfur acceptor for SufS, by mediating the direct transfer of the sulfur atom from the S-sulfanylcysteine of SufS, an intermediate product of cysteine desulfuration process.
  Evidence for the pathway: by sequence model
Member: Cysteine desulfurase, gene sufS (KPN78578_21040), UniProt A6TAE4, EC 2.8.1.7, 4.4.1.16
  (sulfur carrier)-H + L-cysteine = (sulfur carrier)-SH + L-alanine [RHEA:43892]
  L-selenocysteine + AH2 = hydrogenselenide + L-alanine + A + H(+) [RHEA:11632]
  Cofactors: pyridoxal 5'-phosphate
  Location: Cytoplasm
  Evidence for the pathway: by sequence model
